SynGO synapse annotation of Ank3
GO-CAM causal activity model. Organism: Rattus norvegicus.
Rationale: Figure 4, S4: "Overexpression of the ANK3 (ankyrin-G) 190 kDa isoform, GFPAnkG190, caused a 24% increase in spine area compared with control, contributed by both an increase in spine length and head width and no effect on spine density (Figure S4C), suggesting that at this mature time point, ankyrin-G190 is primarily modulating the maintenance of existing spines." Figure 5, S5: 190 kDa Ankyrin-G modulates spine head and neck width, based on SIM Imaging. "We analyzed neurons over-expressing GFPAnkG190 and found that the presence of GFPAnkG190 anywhere in the spine causes enlargement of head and neck width in mushroom spines compared to spines without GFPAnkG190 or spines from neurons expressing mCherry alone. This effect was specific to mushroom-type spines and not thin spines, although the overexpression of GFPAnkG190 caused no changes in the abundance of mushroom spines". Experimental description: Supplemental M&M: "Dissociated cultures of primary cortical neurons were prepared from E18 Sprague-Dawley rat embryos." antibodies: Ankyrin-G mAb (Neuromab) Ankyrin-G pAb (Santa Cruz) Ankyrin-G pAb (from V. Bennett) "GFP-Ankyrin-G-190 and RFP-Ankyrin-G-270 were purchased from Addgene (#31059, #42566). RNAi constructs were purchased from Origene, in the pGFP-V-RS vector with a turboGFP element to enable identification of transfected cells. The target sequence used was GGCAGAACGAGACGCCAAGTGGAAGCCTA"

Annotated activities:
1. activity of Ank3 [cell-based assay, confocal microscopy, over expression analysis, super-resolution microscopy: PMID 25374361]
   part of: regulation of modification of postsynaptic structure (occurs in glutamatergic synapse (part of cerebral cortex)) [PMID 25374361]

Gene products: Ank3